D-dopachrome decarboxylase
KEGG ortholog K10028
Symbol: DDT
EC: 4.1.1.84

Functional classification
  KEGG Orthology (KO) > Not Included in Pathway or Brite > Unclassified: metabolism > Enzymes with EC numbers
  Enzymes > 4. Lyases > 4.1  Carbon-carbon lyases > 4.1.1  Carboxy-lyases > 4.1.1.84  D-dopachrome decarboxylase

Genes in model organisms
  Homo sapiens (human): DDTL, DDT
  Mus musculus (house mouse): Ddt
  Rattus norvegicus (rat): Ddt
  Danio rerio (zebrafish): ddt

Cross-references
  GO: 0033981

References
  Merk M et al. The D-dopachrome tautomerase (DDT) gene product is a cytokine and functional homolog of macrophage migration inhibitory factor (MIF). Proc Natl Acad Sci U S A 108:E577-85 (2011) doi:10.1073/pnas.1102941108
